MNXR115554: oligosaccharide-diphosphodolichol diphosphatase

Reaction: alpha-D-Glc-(1->2)-alpha-D-Glc-(1->3)-alpha-D-Glc-(1->3)-alpha-D-Man-(1->2)-alpha-D-Man-(1->2)-alpha-D-Man-(1->3)-[alpha-D-Man-(1->2)-alpha-D-Man-(1->3)-[alpha-D-Man-(1->2)-alpha-D-Man-(1->6)]-alpha-D-Man-(1->6)]-beta-D-Man-(1->4)-beta-D-GlcNAc-(1->4)-alpha-D-GlcNAc-diphosphodolichol + H2O = 2 H(+) + (glucosyl)3-(mannosyl)9-(N-acetylglucosaminyl)2-phosphate + C80 dolichol phosphate
Mass and charge balanced.
Compounds:
- alpha-D-Glc-(1->2)-alpha-D-Glc-(1->3)-alpha-D-Glc-(1->3)-alpha-D-Man-(1->2)-alpha-D-Man-(1->2)-alpha-D-Man-(1->3)-[alpha-D-Man-(1->2)-alpha-D-Man-(1->3)-[alpha-D-Man-(1->2)-alpha-D-Man-(1->6)]-alpha-D-Man-(1->6)]-beta-D-Man-(1->4)-beta-D-GlcNAc-(1->4)-alpha-D-GlcNAc-diphosphodolichol (MNXM1371174; metacycM:CPD-18076), C168H278N2O77P2, charge -2, SMILES CC(=O)N[C@H]1[C@H](O[C@H]2[C@H](O)[C@@H](NC(C)=O)[C@@H](OP(=O)([O-])OP(=O)([O-])OCCC(C)CC/C=C(/C)CC/C=C(/C)CC/C=C(/C)CC/C=C(/C)CC/C=C(/C)CC/C=C(/C)CC/C=C(/C)CC/C=C(/C)CC/C=C(/C)CC/C=C(/C)CC/C=C(/C)CC/C=C(/C)CC/C=C(\C)CC/C=C(\C)CCC=C(C)C)O[C@@H]2CO)O[C@H](CO)[C@@H](O[C@@H]2O[C@H](CO[C@H]3O[C@H](CO[C@H]4O[C@H](CO)[C@@H](O)[C@H](O)[C@@H]4O[C@H]4O[C@H](CO)[C@@H](O)[C@H](O)[C@@H]4O)[C@@H](O)[C@H](O[C@H]4O[C@H](CO)[C@@H](O)[C@H](O)[C@@H]4O[C@H]4O[C@H](CO)[C@@H](O)[C@H](O)[C@@H]4O)[C@@H]3O)[C@@H](O)[C@H](O[C@H]3O[C@H](CO)[C@@H](O)[C@H](O)[C@@H]3O[C@H]3O[C@H](CO)[C@@H](O)[C@H](O)[C@@H]3O[C@H]3O[C@H](CO)[C@@H](O)[C@H](O[C@H]4O[C@H](CO)[C@@H](O)[C@H](O[C@H]5O[C@H](CO)[C@@H](O)[C@H](O)[C@H]5O[C@H]5O[C@H](CO)[C@@H](O)[C@H](O)[C@H]5O)[C@H]4O)[C@@H]3O)[C@@H]2O)[C@@H]1O
- H2O (WATER; mnx:WATER), H2O, charge 0, SMILES [H]O[H]
- H(+) (MNXM1; mnx:PROTON), H, charge 1, SMILES [H+]
- (glucosyl)3-(mannosyl)9-(N-acetylglucosaminyl)2-phosphate (MNXM730681; metacycM:GLUCOSYL3-MANNOSYL9-N-ACETYLGLUCOSA), C88H147N2O74P, charge -2, SMILES CC(=O)N[C@H]1[C@H](O[C@H]2[C@H](O)[C@@H](NC(C)=O)C(OP(=O)([O-])[O-])O[C@@H]2CO)O[C@H](CO)[C@@H](O[C@@H]2O[C@H](CO[C@H]3O[C@H](CO[C@H]4O[C@H](CO)[C@@H](O)[C@H](O)[C@@H]4O[C@H]4O[C@H](CO)[C@@H](O)[C@H](O)[C@@H]4O)[C@@H](O)[C@H](O[C@H]4O[C@H](CO)[C@@H](O)[C@H](O)[C@@H]4O[C@H]4O[C@H](CO)[C@@H](O)[C@H](O)[C@@H]4O)[C@@H]3O)[C@@H](O)[C@H](O[C@H]3O[C@H](CO)[C@@H](O)[C@H](O)[C@@H]3O[C@H]3O[C@H](CO)[C@@H](O)[C@H](O)[C@@H]3O[C@H]3O[C@H](CO)[C@@H](O)[C@H](O[C@H]4O[C@H](CO)[C@@H](O)[C@H](O[C@H]5O[C@H](CO)[C@@H](O)[C@H](O)[C@H]5O[C@H]5O[C@H](CO)[C@@H](O)[C@H](O)[C@H]5O)[C@H]4O)[C@@H]3O)[C@@H]2O)[C@@H]1O
- C80 dolichol phosphate (MNXM731232; metacycM:CPD-17833), C80H131O4P, charge -2, SMILES CC(C)=CCC/C(C)=C/CC/C(C)=C/CC/C(C)=C\CC/C(C)=C\CC/C(C)=C\CC/C(C)=C\CC/C(C)=C\CC/C(C)=C\CC/C(C)=C\CC/C(C)=C\CC/C(C)=C\CC/C(C)=C\CC/C(C)=C\CC/C(C)=C\CCC(C)CCOP(=O)([O-])[O-]
EC numbers: 3.6.1.44 (oligosaccharide-diphosphodolichol diphosphatase)

The same reaction in each source database:
- MetaCyc 3.6.1.44-RXN: alpha-D-Glc-(1->2)-alpha-D-Glc-(1->3)-alpha-D-Glc-(1->3)-alpha-D-Man-(1->2)-alpha-D-Man-(1->2)-alpha-D-Man-(1->3)-[alpha-D-Man-(1->2)-alpha-D-Man-(1->3)-[alpha-D-Man-(1->2)-alpha-D-Man-(1->6)]-alpha-D-Man-(1->6)]-beta-D-Man-(1->4)-beta-D-GlcNAc-(1->4)-alpha-D-GlcNAc-diphosphodolichol + H2O = a dolichyl phosphate + 2 H+ + (glucosyl)3-(mannosyl)9-(N-acetylglucosaminyl)2-phosphate
